ophthalmate biosynthesis
Source: HumanCyc, through Pathway Commons. Organism: Homo sapiens.
Genes (4): GCLC, GCLM, GOT1, GSS
Small molecules (11): 2-oxobutanoate; 2-oxoglutarate(2-); L-alpha-aminobutyrate zwitterion; L-glutamate(1-); Ophthalmate; S-butyl-DL-homocysteine (S,R)-sulfoximine; adenosine 5'-monophosphate(2-); cystamine; gamma-L-glutamyl-(2S)-2-aminobutanoate; glutathionate(1-); glycine zwitterion
Pathway Commons derived these pairs by rule from the database's reactions. Any PMIDs belong to those reactions, and may not test the pair.

Binary relations derived from the pathway's reactions:
- S-butyl-DL-homocysteine (S,R)-sulfoximine affects GCLC [PMID 9675072, 16608839, 17724089, 18556457]; GCLM [PMID 9675072, 16608839, 17724089].
- adenosine 5'-monophosphate(2-) affects GSS [PMID 447639, 6547896].
- Each of glutathionate(1-), cystamine affects GCLC, GCLM [PMID 9675072, 16608839].
- Each of GCLC, GCLM catalyses a step that precedes the step catalysed by GSS [PMID 447639, 7646467, 7826375, 8896573, 9675072, 10369661 and 1 more].
- GOT1 catalyses a step that precedes the step catalysed by GCLC, GCLM [PMID 2225456, 2241899, 3346220, 6930651, 7113743, 7460273 and 10 more].
- 2-oxobutanoate is consumed under control of GOT1 [PMID 27827456].
- gamma-L-glutamyl-(2S)-2-aminobutanoate is consumed under control of GSS [PMID 447639].
- L-glutamate(1-) is consumed under control of GCLC, GCLM [PMID 7826375, 9675072, 10515893, 10733484, 12663448, 16608839]; GOT1 [PMID 2225456, 3346220, 6930651, 7113743, 7460273, 15189131 and 1 more].
- glycine zwitterion is consumed under control of GSS [PMID 447639, 7646467, 8896573, 10369661].
- L-alpha-aminobutyrate zwitterion is consumed under control of GCLC, GCLM [PMID 16608839].
- 2-oxobutanoate is used to produce 2-oxoglutarate(2-) [PMID 6820415]; L-alpha-aminobutyrate zwitterion.
- 2-oxoglutarate(2-) is used to produce 2-oxobutanoate [PMID 6820415]; L-glutamate(1-) [PMID 429360, 454616, 754189, 1737786, 1931970, 1973834 and 49 more].
- Each of gamma-L-glutamyl-(2S)-2-aminobutanoate, glycine zwitterion is used to produce Ophthalmate.
- L-glutamate(1-) is used to produce 2-oxoglutarate(2-) [PMID 429360, 454616, 754189, 1737786, 1931970, 1973834 and 43 more]; L-alpha-aminobutyrate zwitterion, gamma-L-glutamyl-(2S)-2-aminobutanoate.
- L-alpha-aminobutyrate zwitterion is used to produce 2-oxobutanoate, L-glutamate(1-), gamma-L-glutamyl-(2S)-2-aminobutanoate.
- Each of GCLC, GCLM controls production of gamma-L-glutamyl-(2S)-2-aminobutanoate [PMID 16608839].
- GOT1 controls production of 2-oxoglutarate(2-) [PMID 2225456, 3346220, 6930651, 7113743, 7460273, 15189131 and 1 more]; L-alpha-aminobutyrate zwitterion [PMID 27827456].
- GSS controls production of Ophthalmate [PMID 447639].
- 2-oxobutanoate reacts with L-glutamate(1-) [PMID 6820415].
- Each of 2-oxoglutarate(2-), L-glutamate(1-) reacts with L-alpha-aminobutyrate zwitterion.
- gamma-L-glutamyl-(2S)-2-aminobutanoate reacts with glycine zwitterion.
- Found in complexes with one another: GCLC, GCLM [PMID 9675072, 9841880, 14681455, 21657237].